fluorescein isothiocyanate dextran
Mus musculus, Comparative Toxicogenomics Database, MeSH C015219

Effects on cell and tissue processes:
- 4-methyl-N1-(3-phenylpropyl)benzene-1,2-diamine inhibits the reaction [[bisphenol A results in decreased epithelial cell-cell adhesion] which results in increased transport of fluorescein isothiocyanate dextran], in Colon, Epithelial Cells, Cell Line (PMID 33485121)
- Acetylcysteine inhibits the reaction [[bisphenol A results in decreased epithelial cell-cell adhesion] which results in increased transport of fluorescein isothiocyanate dextran], in Colon, Epithelial Cells, Cell Line (PMID 33485121)
- benzyloxycarbonylvalyl-alanyl-aspartyl fluoromethyl ketone inhibits the reaction [[bisphenol A results in decreased epithelial cell-cell adhesion] which results in increased transport of fluorescein isothiocyanate dextran], in Colon, Epithelial Cells, Cell Line (PMID 33485121)
- [bisphenol A results in decreased epithelial cell-cell adhesion] which results in increased transport of fluorescein isothiocyanate dextran, in Colon, Epithelial Cells, Cell Line (PMID 33485121)
- [Adenosine Triphosphate results in decreased establishment of endothelial barrier] which results in increased uptake of fluorescein isothiocyanate dextran, in Brain, Microvessels, Endothelial Cells, Cell Line, Transformed (PMID 32413421)
- GJA1 protein modified form inhibits the reaction [[Nanotubes, Carbon results in decreased establishment of endothelial barrier] which results in increased uptake of fluorescein isothiocyanate dextran], in Brain, Microvessels, Endothelial Cells, Cell Line, Transformed (PMID 32413421)
- [Nanotubes, Carbon results in decreased establishment of endothelial barrier] which results in increased uptake of fluorescein isothiocyanate dextran, in Brain, Microvessels, Endothelial Cells, Cell Line, Transformed (PMID 32413421)
- PANX1 protein modified form inhibits the reaction [[Nanotubes, Carbon results in decreased establishment of endothelial barrier] which results in increased uptake of fluorescein isothiocyanate dextran], in Brain, Microvessels, Endothelial Cells, Cell Line, Transformed (PMID 32413421)
- [Cadmium results in decreased establishment of endothelial intestinal barrier] which results in increased transport of fluorescein isothiocyanate dextran, in Intestines (PMID 35934034)
- fexaramine inhibits the reaction [[Cadmium results in decreased establishment of endothelial intestinal barrier] which results in increased transport of fluorescein isothiocyanate dextran], in Intestines (PMID 35934034)
- [Ampicillin co-treated with Vancomycin co-treated with Metronidazole co-treated with Neomycin co-treated with Amphotericin B] inhibits the reaction [[Cadmium results in decreased intestinal epithelial structure maintenance] which results in increased transport of fluorescein isothiocyanate dextran], in Intestines (PMID 32033263)
- [Cadmium results in decreased intestinal epithelial structure maintenance] which results in increased transport of fluorescein isothiocyanate dextran, in Intestines (PMID 32033263)
- [Dietary Fats affects intestinal epithelial structure maintenance] which results in increased export of fluorescein isothiocyanate dextran, in Plasma (PMID 32735172)
- embelin inhibits the reaction [[Dietary Fats affects intestinal epithelial structure maintenance] which results in increased export of fluorescein isothiocyanate dextran], in Plasma (PMID 32735172)
- Orlistat inhibits the reaction [[Dietary Fats affects intestinal epithelial structure maintenance] which results in increased export of fluorescein isothiocyanate dextran], in Plasma (PMID 32735172)
- TES protein inhibits the reaction [[Trinitrobenzenesulfonic Acid affects regulation of transepithelial transport] which results in increased transport of fluorescein isothiocyanate dextran], in Intestines (PMID 39237074)
- [Trinitrobenzenesulfonic Acid affects regulation of transepithelial transport] which results in increased transport of fluorescein isothiocyanate dextran, in Intestines (PMID 39237074)
- [Arsenic Trioxide affects transport] which results in increased transport of fluorescein isothiocyanate dextran, in Intestines (PMID 36473683)
- Butyrates inhibits the reaction [[Arsenic Trioxide affects transport] which results in increased transport of fluorescein isothiocyanate dextran], in Intestines (PMID 36473683)
